Reaction: 4-Carboxy-4-hydroxy-2-oxoadipate <-> H2O + 4-Carboxy-2-oxo-3-hexenedioate (SABIO-RK)